Drug: Papaverine (BAN)
KEGG drug D07425
Also called: Mesotina (TN)

Properties:
  Formula: C20H21NO4
  Exact mass: 339.1471
  Mol weight: 339.38
  Source: Papaver somniferum

Efficacy:
  Antispasmodic, Smooth muscle relaxant, Vasodilator, Phosphodiesterase inhibitor

Pathways of the targets:
  Calcium signaling pathway (hsa04020)
  cGMP-PKG signaling pathway (hsa04022)
  cAMP signaling pathway (hsa04024)

Classification:
  Anatomical Therapeutic Chemical (ATC) classification > A ALIMENTARY TRACT AND METABOLISM > A03 DRUGS FOR FUNCTIONAL GASTROINTESTINAL DISORDERS > A03A DRUGS FOR FUNCTIONAL GASTROINTESTINAL DISORDERS > A03AD Papaverine and derivatives > A03AD01 Papaverine
  Anatomical Therapeutic Chemical (ATC) classification > G GENITO URINARY SYSTEM AND SEX HORMONES > G04 UROLOGICALS > G04B UROLOGICALS > G04BE Drugs used in erectile dysfunction > G04BE02 Papaverine
  Risk category of Japanese OTC drugs > Second-class OTC drugs > Inorganic and organic chemicals > Papaverine
  Target-based classification of drugs > Enzymes > Hydrolases (EC3) > Phosphodiesterases > PDE

Comment:
  Papaverine derivative
  Same as: C06533
  ATC code: A03AD01 G04BE02
  Chemical structure group: DG00043
  Product (DG00043): D02218<JP>

Cross-references:
  CAS: 58-74-2
  PubChem: 96024428
  ChEBI: 28241
  PDB-CCD: EV1[PDBj]
  LigandBox: D07425
  NIKKAJI: J10.638K
